A biochemical reaction

Equation
UDP-N-acetyl-alpha-D-glucosamine + Lysosomal-enzyme D-mannose <=> UMP + Lysosomal-enzyme N-acetyl-D-glucosaminyl-phospho-D-mannose

Compounds
  UDP-N-acetyl-alpha-D-glucosamine (C00043, C17H27N3O17P2)
  UMP (C00105, C9H13N2O9P)
  Lysosomal-enzyme D-mannose (C03706)
  Lysosomal-enzyme N-acetyl-D-glucosaminyl-phospho-D-mannose (C04789, C14H25NO14PR)

Substrate-product pairs
  UDP-N-acetyl-alpha-D-glucosamine / UMP (RC00002)
  Lysosomal-enzyme D-mannose / Lysosomal-enzyme N-acetyl-D-glucosaminyl-phospho-D-mannose (RC00017)

This reaction is UDP-N-acetyl-D-glucosamine:lysosomal-enzyme N-acetylglucosaminephosphotransferase.
KEGG reaction R04291

Enzymes
  UDP-N-acetylglucosamine---lysosomal-enzyme N-acetylglucosaminephosphotransferase (EC 2.7.8.17)

Cross-references
  RHEA: 13584
